D-Glutamine and D-glutamate metabolism in Rickettsia helvetica
Subsystem of Lesiczka2024 - Genome-scale metabolic model of Rickettsia helvetica (BioModels MODEL2404170002), a genome-scale metabolic model of Rickettsia helvetica. It holds 4 reactions and 4 genes.
The model assigns no subsystems; reactions are grouped by the KEGG pathway of their KEGG reaction, so a group may be only a fragment of its pathway.

1. Glutaminase (GLUN), EC 1.4.1.13, 1.4.7.1, 3.5.1.2, 3.5.1.38, 4.3.3.6, 6.3.4.2, 6.3.5.2, 6.3.5.4, 6.3.5.5
   L-Glutamine + H2O -> L-Glutamate + Ammonium  (cytosol)
   Genes: Ir9_Rh_00521

2. Glutamate dehydrogenase  NAD (GLUDxi), EC 1.4.1.2, 1.4.1.3, 1.4.1.4
   L-Glutamate + H2O + NAD+ <-> 2-Oxoglutarate + H+ + NADH + Ammonium  (cytosol)
   Genes: Ir9_Rh_00288

3. UDP-N-acetylmuramoyl-L-alanine synthetase (UAMAS), EC 6.3.2.8
   L-Alanine + ATP + UDP-N-acetylmuramate -> ADP + H+ + Phosphate + UDP-N-acetylmuramoyl-L-alanine  (cytosol)
   Genes: Ir9_Rh_00915

4. UDP-N-acetylmuramoyl-L-alanyl-D-glutamate synthetase (UAMAGS), EC 6.3.2.9
   ATP + D-Glutamate + UDP-N-acetylmuramoyl-L-alanine -> ADP + H+ + Phosphate + UDP-N-acetylmuramoyl-L-alanyl-D-glutamate  (cytosol)
   Genes: Ir9_Rh_01185